Regulon: T-box(Ser) regulon
Species: Clostridium botulinum A str. ATCC 3502
Database: RegPrecise 3
Biological process: Amino acid metabolism
Effector: Ser-tRNA
Regulator family: RF00230
Regulog: T-box(Ser) - Clostridiaceae
Regulator type: RNA regulatory element
Size: 2 genes in 2 operons
Method: comparative genomics reconstruction; positions are relative to the first gene's start codon

Regulated operons:
Operon serS
  Element: AAACAGTGTTGATAA... at -285 (score 92.7)
  serS (CBO0510): Seryl-tRNA synthetase (EC 6.1.1.11)
Operon serS
  Element: TAAAACCTGTGAAGA... at -283 (score 131.1)
  serS (CBO0016): Seryl-tRNA synthetase (EC 6.1.1.11)
